EC 2.7.8.5, CDP-diacylglycerol---glycerol-3-phosphate 3-phosphatidyltransferase (SABIO-RK enzyme)
Other names: CDP-diacylglycerol:sn-glycerol-3-phosphate 3-phosphatidyltransferase; glycerophosphate phosphatidyltransferase; 3-phosphatidyl-1'-glycerol-3'-phosphate synthase; CDPdiacylglycerol:glycerol-3-phosphate phosphatidyltransferase; cytidine 5'-diphospho-1,2-diacyl-sn-glycerol (CDPdiglyceride):sn-glycerol-3-phosphate phosphatidyltransferase; phosphatidylglycerophosphate synthase; phosphatidylglycerolphosphate synthase; PGP synthase; CDPdiacylglycerol-sn-glycerol-3-phosphate 3-phosphatidyltransferase; CDPdiacylglycerol:sn-glycero-3-phosphate phosphatidyltransferase; glycerol phosphate phosphatidyltransferase; glycerol 3-phosphate phosphatidyltransferase; phosphatidylglycerol phosphate synthase; phosphatidylglycerol phosphate synthetase; phosphatidylglycerophosphate synthetase; sn-glycerol-3-phosphate phosphatidyltransferase
Class: Transferases > Transferring phosphorous-containing groups > Transferases for other substituted phosphate groups

Reactions measured:
- sn-Glycerol 3-phosphate + CDP-1,2-diacylglycerol <-> CMP + Phosphatidylglycerophosphate
- sn-Glycerol 3-phosphate + CDP-1,2-dipalmitoylglycerol <-> CMP + Dipalmitoyl phosphatidic acid